Gibberellin biosynthesis in Isodon rubescens (Rabdosia rubescens)

Class: Plant hormone biosynthesis

Member: Ent-kaurene synthase 5, chloroplastic, gene KSL5, UniProt A0A1Z3GC64, EC 4.2.3.19
  ent-copalyl diphosphate => ent-kaur-16-ene + diphosphate [RHEA:22220] PMID:28381502
  Cofactors: Mg(2+)
  Location: Plastid, chloroplast
  Function: Involved in the biosynthesis of ent-kaurene diterpenoids natural products such as oridonin, miltiradiene, eriocalyxin B and nezukol, known to exhibit antitumor, anti-inflammatory and antibacterial activities, and in the production of gibberellins phytohormones (PubMed:28381502). Catalyzes the conversion of ent-copalyl diphosphate (ent-CPP) to ent-kaurene (PubMed:28381502).
  Evidence for the pathway: curator inference
